Possible Homo sapiens genes, matched automatically to the figure's text: LPA, ACP6, KLF5, MDM2

Caption: The potential signaling interactions between LPA and p53 in transformed cells. Mutant p53, which is stabilized by PLD and inhibits the expression of ACP6, affects the metabolism pathway of LPA. Activation of LPARs stimulate the Akt, ERK or MAP kinase signaling and further inhibit the activity of p53. Furthermore, NFκB and c-Jun repress the functions of p53 to transcriptionally activate the expression of ATX or LPARs. On the other hand, LPA-LPARs axis increases the expression of KLF5, which competes with p53 to promote expression of HIF-1α in response to hypoxic conditions within the TME. PC: phosphatidylcholine; PA: phosphatidic acid; LPC: lysophosphatidylcholine; LPARs: LPA receptors.
Paper: Dysregulation of lysophospholipid signaling by p53 in malignant cells and the tumor microenvironment. Sue Chin Lee, et al. Cell Signal. ;78:109850-109850. PMC7967251, F4
Pathway figure: Potential signaling interactions between LPA and p53 in transformed cells
